Adenylate cyclase type 5 (gene ADCY5, UniProt O95622, HMDBP00707, locus 3q21.1); also called ATP pyrophosphate-lyase 5, Adenylate cyclase type V, Adenylyl cyclase 5

Organism: Homo sapiens
EC: 4.6.1.1
Location: Membrane; Multi-pass membrane protein
General function: Involved in phosphorus-oxygen lyase activity
Specific function: This is a membrane-bound, calcium-inhibitable adenylyl cyclase.
Domains: DUF1053 (PF06327), Guanylate_cyc (PF00211)

Reactions
reaction R00089 (experimental data)
reaction R00434 (experimental data)

Associated metabolites
Calcium; Magnesium; Cyclic AMP; Pyruvic acid; Pyrophosphate; Adenosine triphosphate; NAD; Guanosine triphosphate; Cyclic GMP; NADH; Phosphate

Pathways
Alcoholism (map05034); Amphetamine addiction (map05031); Bile secretion (map04976); Chemokine signaling pathway (map04062); Cholinergic synapse (map04725); Circadian entrainment (map04713); Cocaine addiction (map05030); Dilated cardiomyopathy (map05414); Dopaminergic synapse (map04728); GABAergic synapse (map04727); Gap junction (map04540); Gastric acid secretion (map04971); Glutamatergic synapse (map04724); GnRH signaling pathway (map04912); Human T-cell leukemia virus 1 infection (map05166); Insulin secretion (map04911); Melanogenesis (map04916); Morphine addiction (map05032); Oocyte meiosis (map04114); Pancreatic secretion (map04972); Progesterone-mediated oocyte maturation (map04914); Purine metabolism (map00230); Retrograde endocannabinoid signaling (map04723); Salivary secretion (map04970); Serotonergic synapse (map04726); Vascular smooth muscle contraction (map04270)

Gene Ontology
Biological process: water transport; synaptic transmission; intracellular signal transduction; fibroblast growth factor receptor signaling pathway; epidermal growth factor receptor signaling pathway; small molecule metabolic process; nerve growth factor receptor signaling pathway; energy reserve metabolic process; transmembrane transport; cellular response to glucagon stimulus; activation of phospholipase C activity; activation of protein kinase A activity; adenylate cyclase-activating G-protein coupled receptor signaling pathway; adenylate cyclase-inhibiting G-protein coupled receptor signaling pathway; neuromuscular process controlling balance; locomotory behavior; adenylate cyclase-inhibiting dopamine receptor signaling pathway; adenylate cyclase-activating dopamine receptor signaling pathway; adenosine receptor signaling pathway
Cellular component: membrane raft; plasma membrane; sarcolemma; integral to membrane; primary cilium; endosome
Component: intrinsic to membrane; integral to membrane; membrane part; cell part
Function: phosphorus-oxygen lyase activity; adenylate cyclase activity; cyclase activity; lyase activity; catalytic activity
Molecular function: ATP binding; protein heterodimerization activity; adenylate cyclase binding; calcium- and calmodulin-responsive adenylate cyclase activity; metal ion binding
Process: metabolic process; nitrogen compound metabolic process; cellular nitrogen compound metabolic process; nucleobase, nucleoside, nucleotide and nucleic acid metabolic process; nucleobase, nucleoside and nucleotide metabolic process; nucleoside phosphate metabolic process; nucleotide metabolic process; intracellular signaling pathway; signaling; signaling pathway; nucleoside monophosphate metabolic process; nucleoside monophosphate biosynthetic process; cyclic nucleotide biosynthetic process

References
PMID 16641997, PMID 12503609, PMID 10481931